Pathway: tricarboxylic acid cycle
Organism: Fragaria ananassa (Strawberry) (Fragaria chiloensis x Fragaria virginiana)

Class: Carbohydrate metabolism

Sub-pathway: isocitrate from oxaloacetate
Step 1 of 2: Citrate synthase, mitochondrial, gene MCSI, UniProt P83372, EC 2.3.3.16
  oxaloacetate + acetyl-CoA + H2O = citrate + CoA + H(+) [RHEA:16845]
  Location: Mitochondrion matrix
